One subsystem of Smallbone2013 - Yeast metabolic model with linlog rate law (BioModels BIOMD0000000471), a genome-scale metabolic model of Saccharomyces cerevisiae S288C: 1 reaction.
The model assigns no subsystems; reactions are grouped by the KEGG pathway of their KEGG reaction, so a group may be only a fragment of its pathway.

- dolichyl phosphate + GDP-alpha-D-mannose ⇌ dolichyl D-mannosyl phosphate + GDP in the cell. dolichyl-phosphate D-mannosyltransferase, no gene assigned. KEGG R01009.

Subsystem: N-Glycan biosynthesis